Pathway figure: TNFR1 signaling
Paper: Molecular crosstalk between apoptosis, necroptosis, and survival signaling. Tom Vanden Berghe, et al. Mol Cell Oncol. 2015 Oct-Dec;2(4):e975093. PMC4905361, F2
Automatic matches of the figure's words to Homo sapiens gene names (unchecked): TNF, CYLD, TRADD, CAP1, CAP2, SHARPIN, TAB3, RIPK1

Caption: TNFR1 signaling. Upon stimulation with TNF, TNFR1 recruits TRADD and RIPK1, followed by cIAP1, cIAP2, TRAF2, and TRAF5. RIPK1 is then K63-polyubiquitylated by cIAP1 and cIAP2, which allows docking of the TAK1–TAB2 or TAB3 complex and the IKK complex. Assembly of the IKK complex activates the NF-κB pathway, which is enhanced by recruitment of the LUBAC through RIPK1 linear ubiquitylation. Subsequently, upon internalization of TNFR1, RIPK1 is believed to dissociate from the receptor as a result of deubiquitylation by CYLD and interact with FADD, procaspase-8, and FLIPs. The long isoform of FLIP (FLIPL) and procaspase-8 form a heterodimeric caspase that cleaves and inactivates RIPK1, RIPK3, and CYLD to prevent necroptosis. This TRADD-dependent complex (also referred to as complex IIa) allows caspase-8 homodimerization and activation, which activates the executioner caspases 3 and 7 resulting in apoptosis. However, when caspase-8 is inhibited by chemical caspase inhibitors or virally encoded proteins such as CrmA or vIRA, the RHIM domains of RIPK1 and RIPK3 associate in microfilament-like complexes called necrosomes. The mutual auto- and transphosphorylation of RIPK1/3 induces the oligomerization of MLKL, which initiates necroptosis. Upon cIAP inhibition (e.g., by SMAC mimetics) a large TRADD-independent cytosolic complex is formed between RIPK1, RIPK3, FADD, and the FLIPL/caspase-8 heterodimer, which is referred to as complex IIb. Similar to complex IIa, RIPK1 and RIPK3 are also inactivated through cleavage by caspase-8/FLIPL heterodimers, apoptosis is induced by release of caspase-8 homodimers, and necroptosis is induced upon defective caspase-8 function or recruitment. Abbreviations: cIAP, cellular inhibitor of apoptosis; FADD, Fas-associated death domain; FLIP, FLICE-like inhibitory protein; IKK, inhibitor κB kinase; LUBAC, linear ubiquitin chain assembly complex; RIPK, receptor interacting protein kinase; RHIM, RIP homotypic interacting motif; MLKL, mixed lineage kinase domain-like; NF-κB, nuclear factor kappa B; SMAC, second mitochondria-derived activator of caspase; TAB, TAK1 binding protein; TAK, transforming growth factor-β–activated kinase; TNF, tumor necrosis factor; TNFR, tumor necrosis factor receptor; TRADD, TNF receptor–associated death domain; TRAF, TNF receptor–associated factor; vIRA, viral M45-encoded inhibitor of RIP activation.
